Organism: Rhizobium etli (strain ATCC 51251 / DSM 11541 / JCM 21823 / NBRC 15573 / CFN 42)

Member: Bifunctional protein GlmU, gene glmU (RHE_CH02090), UniProt Q2K8G2, EC 2.7.7.23, 2.3.1.157
  alpha-D-glucosamine 1-phosphate + acetyl-CoA = N-acetyl-alpha-D-glucosamine 1-phosphate + CoA + H(+) [RHEA:13725]
  N-acetyl-alpha-D-glucosamine 1-phosphate + UTP + H(+) = UDP-N-acetyl-alpha-D-glucosamine + diphosphate [RHEA:13509]
  Cofactors: Mg(2+)
  Location: Cytoplasm
  Evidence for the pathway: by sequence model
Member: UDP-3-O-acylglucosamine N-acyltransferase, gene lpxD (RHE_CH01921), UniProt Q2K8X9, EC 2.3.1.191
  a UDP-3-O-[(3R)-3-hydroxyacyl]-alpha-D-glucosamine + a (3R)-hydroxyacyl-[ACP] = a UDP-2-N,3-O-bis[(3R)-3-hydroxyacyl]-alpha-D-glucosamine + holo-[ACP] + H(+) [RHEA:53836]
  Evidence for the pathway: by sequence model
Member: Lipid A 1-phosphatase, gene lpxE (RHE_CH04094), UniProt Q2K2U9, EC 3.1.-.-
  Location: Cell inner membrane; Multi-pass membrane protein
  Function: Probably removes the 1-phosphate moiety from lipid A species. Does not seem to act on other membrane components, nor does it dephosphorylate the 4'-phosphate group of lipid A and/or lipid A precursors.
  Evidence for the pathway: curator inference
Member: Lipid A 4'-phosphatase, gene lpxf (RHE_CH01455), UniProt Q2KA78, EC 3.1.-.-
  Location: Cell inner membrane; Multi-pass membrane protein
  Function: Probably removes the 4'-phosphate moiety from lipid A species. Not seen to act on other membrane components, nor does it dephosphorylate the 1-phosphate group of lipid A and/or lipid A precursors.
  Evidence for the pathway: curator inference

Pathway: LPS lipid A biosynthesis (bacterial outer membrane biogenesis) in Rhizobium etli (strain ATCC 51251 / DSM 11541 / JCM 21823 / NBRC 15573 / CFN 42).
